Candidate Homo sapiens genes, from OCR of the figure and alias matching: ATP2A1, ATP2A2, ATP2A3, CASQ1, TRDN, RYR1, TNNC2, TNNC1, TNNI1, TNNI2, TNNI3, TNNT1, TNNT3, TNNT2

Caption: DAP knockdown alters expression of calcium signaling genes during differentiation of turkey satellite cells. Intermolecular connections between genes are as defined by IPA analysis. *FDR < 0.05, **FDR < 0.01, and ***FDR < 0.001. ASPH, aspartate beta-hydroxylase; CASQ, calsequestrin; DHPR, dihydropyridine receptor; nACHR, nicotinic cholinergic receptor gamma subunit; RYR, ryanodine receptor; RRYR, RYR interaction network; SERCA, sarcoplasmic/endoplasmic reticulum Ca2+-ATPase; TRDN, Triadin. Symbols are defined as in . Red highlighting indicates up-regulated genes; green highlighting indicates down-regulated genes. This pathway was generated through the use of Ingenuitay Pathway Analysis (QIAGEN, Inc. https://digitalinsights.qiagen.com/products- overview/discovery-insights-portfolio/analysis-and-visualization/qiagen-ipa/).
Paper: Knockdown of Death-Associated Protein Expression Induces Global Transcriptome Changes in Proliferating and Differentiating Muscle Satellite Cells. Katherine A. Horton, et al. Front Physiol. 2020;11:1036. PMC7457014, F6
Pathway figure: DAP knockdown alters expression of calcium signaling genes during differentiation of turkey satellite cells
